Possible Homo sapiens genes, matched automatically to the figure's text: PRRT2, PRKCA, PRKCB, PRKCD, PRKCE, PRKCG, PRKCH, PRKCI, PRKCQ, PRKCZ, PRKD3, CRK, MAPK14, MAPK1, AIMP2, GRAP2, AHSA1, POLDIP2, MAPK11, MAPK12, MAPK13, MAPK8, MAPK9, MAPK10, AKT1, AKT2, AKT3, EPHB2, MAPK3, ZHX2, ARAF, BRAF, RAF1, MAP2K7, MAP2K1, MAP2K2, HSPG2, PLCE1, PLCZ1, PLCB1, PLCB2, PLCB3, PLCB4, PLCD1, PLCD3, PLCD4, PLCG1, PLCG2, PRKAR1A, PRKAR1B, PRKAR2A, PRKAR2B, PRKACA, PRKACB, PRKACG, MOK

Caption: Comparison of three different Bayesian network models. (a) The known signaling pathway (Bayesian network) containing 11 proteins (nodes) and 20 causal relations (directed edges); (b) Predicted network by logistic BN model; (c) Predicted Network by Gaussian BN model; (d) Predicted network by Multinomial BN model.
Paper: Integrative network analysis of TCGA data for ovarian cancer. Qingyang Zhang, et al. BMC Syst Biol. 2014;8:1338. PMC4331442, F11
Pathway figure: Bayesian network models for ovarian cancer
